Cholesterol biosynthesis pathway
The Lamin B receptor is essential for cholesterol synthesis and perturbed by disease-causing mutations. Pei-Ling Tsai, et al. eLife. 2016;5:e16011. PMC4951196, F1

Simplified schematic of cholesterol biosynthesis starting from Acetyl-CoA. After 13 enzymatic steps, the intermediate Lanosterol can enter one of two parallel pathways designated Bloch and Kandutsch-Russel pathways, respectively, both of which employ an NADPH-dependent reduction step which can be catalyzed by sterol C14 reductases LBR or TM7SF2 (highlighted in magenta). Adapted, with modifications, from (). The inset on the upper right depicts distinct subcellular localizations of the human sterol reductases LBR and TM7SF2 localizing to the inner nuclear membrane and ER, respectively.DOI: http://dx.doi.org/10.7554/eLife.16011.003

Candidate Homo sapiens genes, from OCR of the figure and alias matching: TM7SF2, LBR, PTPN5, DECR1
